# microfibrillar-associated protein 3-like
KEGG ortholog K25408
Symbol: MFAP3L

Functional classification:
  KEGG Orthology (KO) > Not Included in Pathway or Brite > Unclassified: signaling and cellular processes > Signaling proteins

Genes in model organisms:
  Homo sapiens (human): MFAP3L
  Mus musculus (house mouse): Mfap3l
  Rattus norvegicus (rat): Mfap3l
  Danio rerio (zebrafish): mfap3l

References:
  Lou X et al. MFAP3L activation promotes colorectal cancer cell invasion and metastasis. Biochim Biophys Acta 1842:1423-32 (2014) PMID:24735981
